# Probable palmitoyltransferase ZDHHC4 (gene ZDHHC4, UniProt Q58DT3, BMDBP00252)

Organism: Bos taurus
Type: enzyme
EC: 2.3.1.225
General function: Involved in acyltransferase activity

## Associated metabolites
Palmityl-CoA